MNXR197362: reaction in the MetaNetX namespace

Reaction: 4-oxo-4,5-dihydroimidazole-5-acetic acid + H2O = H(+) + N-formimidoyl-L-aspartate
Mass and charge balanced.
Compounds:
- 4-oxo-4,5-dihydroimidazole-5-acetic acid (MNXM1371169; chebi:27850), C5H6N2O3, charge 0, SMILES O=C(O)CC1NC=NC1=O
- H2O (WATER; mnx:WATER), H2O, charge 0, SMILES [H]O[H]
- H(+) (MNXM1; mnx:PROTON), H, charge 1, SMILES [H+]
- N-formimidoyl-L-aspartate (MNXM3669; chebi:58748), C5H7N2O4, charge -1, SMILES [NH2+]=CN[C@@H](CC(=O)[O-])C(=O)[O-]
EC numbers: 3.5.2.-

The same reaction in each source database:
- KEGG R04214: N-Formimino-L-aspartate <=> 4-Imidazolone-5-acetate + H2O
